A drug

Properties
* Source: Poria cocos
* Component: Eburicoic acid, Pachymic acid, Dehydroeburicoic acid, Pachyman, Ergosterol, 3beta-O-Acetyltumulosic acid, 3beta-O-Acetyldehydrotumulosic acid, Histidine, Lecithin, Adenine, Choline, Tumulosic acid, 3beta-Hydroxy-21-lanosta-7,9,(11),24-trienoic acid

Efficacy
* Diuretic

The drug described above: Poria sclerotium (JP19)
KEGG drug D06783
Also called: Powdered poria sclerotium (JP19); Hoelen (TN)

Classification
* Therapeutic category of drugs in Japan > 5  Crude drugs and Chinese medicine formulations > 51  Crude drugs > 510  Crude drugs > 5100  Crude drugs
* Classification of Japanese OTC drugs > Agents for circulatory system and blood > 25 Other drugs for circulatory system and blood
* Classification of Japanese OTC drugs > Herbal preparations (not belonging to other categories) > 80 Herbal preparations (not belonging to other categories)
* Risk category of Japanese OTC drugs > Second-class OTC drugs > Crude drugs > Poria sclerotium
* Risk category of Japanese OTC drugs > Third-class OTC drugs > Crude drugs > Poria sclerotium
* Traditional Chinese Medicine in Japan > Crude drugs > Drugs for dampness > Diuretic drugs
* Crude drugs > Fungi > Basidiomycetes
* Drugs listed in the Japanese Pharmacopoeia > Crude drugs

Comment
* Polyporaceae (Polypore) Poria sclerotium
* Major component: Eburicoic acid
* Therapeutic category: 5100
* Product: D06783<JP>

Cross-references
* PubChem: 47208434
